Gluconeogenesis in Mycobacterium bovis (strain BCG / Pasteur 1173P2)

Class: Carbohydrate biosynthesis

Member: Fructose-1,6-bisphosphatase class 2, gene glpX (BCG_1159c), UniProt A1KHN9, EC 3.1.3.11
  beta-D-fructose 1,6-bisphosphate + H2O = beta-D-fructose 6-phosphate + phosphate [RHEA:11064]
  Cofactors: Mn(2+)
  Location: Cytoplasm
  Function: Catalyzes the hydrolysis of fructose 1,6-bisphosphate to fructose 6-phosphate.
Member: Phosphoenolpyruvate carboxykinase [GTP], gene pckG (BCG_0248), UniProt A1KF31, EC 4.1.1.32
  oxaloacetate + GTP = phosphoenolpyruvate + GDP + CO2 [RHEA:10388]
  Cofactors: Mn(2+)
  Location: Cytoplasm
  Evidence for the pathway: by sequence model
Member: Glucose-6-phosphate isomerase, gene pgi (BCG_1000c), UniProt A1KH80, EC 5.3.1.9
  alpha-D-glucose 6-phosphate = beta-D-fructose 6-phosphate [RHEA:11816]
  Location: Cytoplasm
  Evidence for the pathway: by sequence model
Member: Triosephosphate isomerase, gene tpiA (BCG_1499), UniProt A1KIM7, EC 5.3.1.1
  D-glyceraldehyde 3-phosphate = dihydroxyacetone phosphate [RHEA:18585]
  Location: Cytoplasm
  Evidence for the pathway: by sequence model
